glycogenin glucosyltransferase
Rhea reaction RHEA:56560

Enzyme classification: EC 2.4.1.186, glycogenin glucosyltransferase
Equation: [1,4-alpha-D-glucosyl](n)-L-tyrosyl-[glycogenin] + UDP-alpha-D-glucose = [1,4-alpha-D-glucosyl](n+1)-L-tyrosyl-[glycogenin] + UDP + H(+)
Left side:
- [1,4-alpha-D-glucosyl](n)-L-tyrosyl-[glycogenin]: POLYMER:14606; formula C9H9NO2(C6H10O5)n, charge (0)(0)n; polymer of CHEBI:140574
- UDP-alpha-D-glucose [UDP-α-D-glucose(2−)]: CHEBI:58885; formula C15H22N2O17P2, charge -2; SMILES O=c1ccn([C@@H]2O[C@H](COP(=O)([O-])OP(=O)([O-])O[C@H]3O[C@H](CO)[C@@H](O)[C@H](O)[C@H]3O)[C@@H](O)[C@H]2O)c(=O)[nH]1
Right side:
- [1,4-alpha-D-glucosyl](n+1)-L-tyrosyl-[glycogenin]: POLYMER:14607; formula C9H9NO2(C6H10O5)n+1, charge (0)(0)n+1; polymer of CHEBI:140574
- UDP [UDP(3−)]: CHEBI:58223; formula C9H11N2O12P2, charge -3; SMILES O=c1ccn([C@@H]2O[C@H](COP(=O)([O-])OP(=O)([O-])[O-])[C@@H](O)[C@H]2O)c(=O)[nH]1
- H(+) [hydron]: CHEBI:15378; formula H, charge 1; SMILES [H+]
Status: approved, chemically balanced.
Gene Ontology function: GO:0008466 glycogenin glucosyltransferase activity
Cross-references: MetaCyc RXN-7667

Enzymes curated in Swiss-Prot (13 proteins, 10 organisms):
- Caenorhabditis elegans: gyg-1, Glycogenin-1 (H2KYQ5; experimental; PMID:24982189)
- Homo sapiens (Human): GYG2, Glycogenin-2 (O15488; physiological direction left-to-right; experimental; PMID:9346895, PMID:9857012); GYG1, Glycogenin-1 (P46976; physiological direction left-to-right; experimental; PMID:22160680, PMID:30356213)
- Neurospora crassa (strain ATCC 24698 / 74-OR23-1A / CBS 708.71 / DSM 1257 / FGSC 987): gnn, Glycogenin (V5ILS6; experimental; PMID:15680913, PMID:15811343)
- Oryctolagus cuniculus (Rabbit): GYG1, Glycogenin-1 (P13280; physiological direction left-to-right; experimental; PMID:10049511, PMID:1281472, PMID:15849187, PMID:22128147, PMID:22226635, PMID:2526735, PMID:7771798, PMID:8143846)
- Saccharomyces cerevisiae (strain ATCC 204508 / S288c) (Baker's yeast): GLG1, Glycogenin-1 (P36143; experimental; PMID:8524228); GLG2, Glycogenin-2 (P47011; curator inference; PMID:8524228)
- Cryptococcus neoformans (strain H99 / ATCC 208821 / CBS 10515 / FGSC 9487) (Cryptococcus neoformans var. grubii serotype A): GLG1, Glycogenin (J9VPM2; curator inference; PMID:38743622)
- Komagataella phaffii (strain GS115 / ATCC 20864) (Yeast) (Pichia pastoris): GLG1, Glycogenin (C4R941; by similarity)
- Mus musculus (Mouse): Gyg1, Glycogenin-1 (Q9R062; physiological direction left-to-right; by similarity)
- Rattus norvegicus (Rat): Gyg1, Glycogenin-1 (O08730; physiological direction left-to-right; by similarity)
- Saccharomyces cerevisiae (strain YJM789) (Baker's yeast): GLG2, Glycogenin-2 (A6ZQJ2; by similarity); GLG1, Glycogenin-1 (A7A018; by similarity)

Literature: PMID:2970965, PMID:7797519, PMID:12051921, PMID:9857012, PMID:2973423, PMID:4062948, PMID:3121316, PMID:7672505, PMID:24982189, PMID:809265
